Pathway figure: Reversibility of phospho-Smad3 signaling between tumor suppression and fibro-carcinogenesis
Paper: Linker phosphorylation of Smad3 promotes fibro-carcinogenesis in chronic viral hepatitis of hepatocellular carcinoma. Miki Murata, et al. World J Gastroenterol. 2014 Nov 7;20(41):15018-15027. PMC4223235, Figure 1
Candidate Homo sapiens genes, from OCR of the figure and alias matching: MAPK8, MYC, MAPK9, TNF, SERPINE1, NRAS, TGFB3, MAPK10, TGFBR1, HRAS, TGFB2, TGFB1, KRAS

Caption: Reversibility of phospho-Smad3 signaling between tumor suppression and fibro-carcinogenesis. A: Additional treatment of transforming growth factor-β (TGF-β) activates TGF-β receptor type I (TβRI), further leading to direct phosphorylation of Smad3C, which inhibits normally hepatocytic growth by upregulating p21WAF1 transcription; B: Mitogens drastically alter phospho-Smad3 signaling via the c-Jun N-terminal kinase (JNK) pathway, increasing nuclear fibro-carcinogenic pSmad3L activity while shutting down TGF-β-dependent cytostatic pSmad3C. Although the TGF-β signal weakly phosphorylates Smad3L in normal hepatocytes (dotted line), hepatitis viral components, including HBx, pro-inflammatory cytokines including tumor necrosis factor-α (TNF-α), and somatic mutations such as Ras, additively transmit a fibro-carcinogenic signal through the JNK-dependent pSmad3L pathway to participate in hepatocytic growth and ECM deposition, possibly by stimulating transcription of c-Myc and PAI-1 genes. Linker phosphorylation of Smad3 indirectly prevents COOH-tail phosphorylation, pSmad3C-mediated p21WAF1 transcription and cytostatic function; C: Either various JNK inhibitors or a Smad3 mutation causing lack of JNK phosphorylation sites in the linker region can eliminate fibro-carcinogenic pSmad3L signaling, restoring or maintaining the tumor-suppressive pSmad3C signaling characteristic of mature hepatocytes.
